Type: protein
Organism: Homo sapiens

Targets:
1. [this protein] is a component of TRAPP III complex, TRAPPC2 variant (complex). PMID 27066478
2. [this protein] is a component of TRAPP III complex, TRAPPC2B variant (complex). PMID 27066478

Regulator: TRAPPC2L
Identifier: Q9UL33
Protein name: Trafficking protein particle complex subunit 2-like protein